1-Methyl-3-isobutylxanthine (part 13 of 34)
Homo sapiens, Comparative Toxicogenomics Database, MeSH D015056

- [INS protein co-treated with Dexamethasone co-treated with 1-Methyl-3-isobutylxanthine co-treated with Indomethacin co-treated with bisphenol F] results in increased expression of H4C15 mRNA (PMID 28628672)
- [INS protein co-treated with Dexamethasone co-treated with 1-Methyl-3-isobutylxanthine co-treated with Indomethacin co-treated with bisphenol F] results in increased expression of H4C2 mRNA (PMID 28628672)
- [INS protein co-treated with Dexamethasone co-treated with 1-Methyl-3-isobutylxanthine co-treated with Indomethacin co-treated with bisphenol F] results in increased expression of H4C3 mRNA (PMID 28628672)
- [INS protein co-treated with Dexamethasone co-treated with 1-Methyl-3-isobutylxanthine co-treated with Indomethacin co-treated with bisphenol F] results in increased expression of H4C5 mRNA (PMID 28628672)
- [INS protein co-treated with Dexamethasone co-treated with 1-Methyl-3-isobutylxanthine co-treated with Indomethacin co-treated with bisphenol F] results in increased expression of H4C8 mRNA (PMID 28628672)
- [INS protein co-treated with Dexamethasone co-treated with 1-Methyl-3-isobutylxanthine co-treated with Indomethacin co-treated with bisphenol S] results in increased expression of H4C8 mRNA (PMID 28628672)
- [INS protein co-treated with Dexamethasone co-treated with 1-Methyl-3-isobutylxanthine co-treated with Indomethacin co-treated with bisphenol A] results in increased expression of H4C9 mRNA (PMID 28628672)
- [INS protein co-treated with Dexamethasone co-treated with 1-Methyl-3-isobutylxanthine co-treated with Indomethacin co-treated with bisphenol A] results in increased expression of HACD4 mRNA (PMID 28628672)
- [INS protein co-treated with Dexamethasone co-treated with 1-Methyl-3-isobutylxanthine co-treated with Indomethacin] results in increased expression of HADH mRNA (PMID 28628672)
- [INS protein co-treated with Dexamethasone co-treated with 1-Methyl-3-isobutylxanthine co-treated with Indomethacin co-treated with bisphenol A] results in increased expression of HAND2 mRNA (PMID 28628672)
- [INS protein co-treated with Dexamethasone co-treated with 1-Methyl-3-isobutylxanthine co-treated with Indomethacin co-treated with bisphenol F] results in increased expression of HAND2 mRNA (PMID 28628672)
- [INS protein co-treated with Dexamethasone co-treated with 1-Methyl-3-isobutylxanthine co-treated with Indomethacin co-treated with bisphenol A] results in decreased expression of HARS2 mRNA (PMID 28628672)
- [INS protein co-treated with Dexamethasone co-treated with 1-Methyl-3-isobutylxanthine co-treated with Indomethacin co-treated with bisphenol F] results in decreased expression of HARS2 mRNA (PMID 28628672)
- [INS protein co-treated with Dexamethasone co-treated with 1-Methyl-3-isobutylxanthine co-treated with Indomethacin co-treated with bisphenol A] results in decreased expression of HAS1 mRNA (PMID 28628672)
- [INS protein co-treated with Dexamethasone co-treated with 1-Methyl-3-isobutylxanthine co-treated with Indomethacin co-treated with bisphenol F] results in decreased expression of HAS1 mRNA (PMID 28628672)
- [INS protein co-treated with Dexamethasone co-treated with 1-Methyl-3-isobutylxanthine co-treated with Indomethacin co-treated with bisphenol S] results in decreased expression of HAS1 mRNA (PMID 28628672)
- [INS protein co-treated with Dexamethasone co-treated with 1-Methyl-3-isobutylxanthine co-treated with Indomethacin co-treated with bisphenol F] results in increased expression of HAT1 mRNA (PMID 28628672)
- [INS protein co-treated with Dexamethasone co-treated with 1-Methyl-3-isobutylxanthine co-treated with Indomethacin co-treated with bisphenol S] results in increased expression of HAT1 mRNA (PMID 28628672)
- [INS protein co-treated with Dexamethasone co-treated with 1-Methyl-3-isobutylxanthine co-treated with Indomethacin co-treated with bisphenol A] results in increased expression of HAUS4 mRNA (PMID 28628672)
- [INS protein co-treated with Dexamethasone co-treated with 1-Methyl-3-isobutylxanthine co-treated with Indomethacin co-treated with bisphenol A] results in increased expression of HBP1 mRNA (PMID 28628672)
- [INS protein co-treated with Dexamethasone co-treated with 1-Methyl-3-isobutylxanthine co-treated with Indomethacin co-treated with bisphenol F] results in increased expression of HBP1 mRNA (PMID 28628672)
- [INS protein co-treated with Dexamethasone co-treated with 1-Methyl-3-isobutylxanthine co-treated with Indomethacin co-treated with bisphenol F] results in decreased expression of HCAR2 mRNA (PMID 28628672)
- [INS protein co-treated with Dexamethasone co-treated with 1-Methyl-3-isobutylxanthine co-treated with Indomethacin co-treated with bisphenol A] results in increased expression of HCFC2 mRNA (PMID 28628672)
- [INS protein co-treated with Dexamethasone co-treated with 1-Methyl-3-isobutylxanthine co-treated with Indomethacin co-treated with bisphenol F] results in increased expression of HCFC2 mRNA (PMID 28628672)
- [INS protein co-treated with Dexamethasone co-treated with 1-Methyl-3-isobutylxanthine co-treated with Indomethacin co-treated with bisphenol A] results in decreased expression of HDAC10 mRNA (PMID 28628672)
- [INS protein co-treated with Dexamethasone co-treated with 1-Methyl-3-isobutylxanthine co-treated with Indomethacin co-treated with bisphenol S] results in decreased expression of HDAC10 mRNA (PMID 28628672)
- [INS protein co-treated with Dexamethasone co-treated with 1-Methyl-3-isobutylxanthine co-treated with Indomethacin co-treated with bisphenol S] results in decreased expression of HDAC7 mRNA (PMID 28628672)
- [INS protein co-treated with Dexamethasone co-treated with 1-Methyl-3-isobutylxanthine co-treated with Indomethacin co-treated with bisphenol A] results in decreased expression of HDAC8 mRNA (PMID 28628672)
- [INS protein co-treated with Dexamethasone co-treated with 1-Methyl-3-isobutylxanthine co-treated with Indomethacin co-treated with bisphenol S] results in decreased expression of HDAC8 mRNA (PMID 28628672)
- [INS protein co-treated with Dexamethasone co-treated with 1-Methyl-3-isobutylxanthine co-treated with Indomethacin co-treated with bisphenol A] results in increased expression of HDDC3 mRNA (PMID 28628672)
- [INS protein co-treated with Dexamethasone co-treated with 1-Methyl-3-isobutylxanthine co-treated with Indomethacin co-treated with bisphenol S] results in increased expression of HDDC3 mRNA (PMID 28628672)
- [INS protein co-treated with Dexamethasone co-treated with 1-Methyl-3-isobutylxanthine co-treated with Indomethacin co-treated with bisphenol F] results in decreased expression of HDLBP mRNA (PMID 28628672)
- [INS protein co-treated with Dexamethasone co-treated with 1-Methyl-3-isobutylxanthine co-treated with Indomethacin co-treated with bisphenol A] results in decreased expression of HECTD4 mRNA (PMID 28628672)
- [INS protein co-treated with Dexamethasone co-treated with 1-Methyl-3-isobutylxanthine co-treated with Indomethacin co-treated with bisphenol F] results in decreased expression of HECTD4 mRNA (PMID 28628672)
- [INS protein co-treated with Dexamethasone co-treated with 1-Methyl-3-isobutylxanthine co-treated with Indomethacin co-treated with bisphenol S] results in decreased expression of HECTD4 mRNA (PMID 28628672)
- [INS protein co-treated with Dexamethasone co-treated with 1-Methyl-3-isobutylxanthine co-treated with Indomethacin co-treated with bisphenol F] results in increased expression of HELQ mRNA (PMID 28628672)
- [INS protein co-treated with Dexamethasone co-treated with 1-Methyl-3-isobutylxanthine co-treated with Indomethacin co-treated with bisphenol F] results in increased expression of HENMT1 mRNA (PMID 28628672)
- [INS protein co-treated with Dexamethasone co-treated with 1-Methyl-3-isobutylxanthine co-treated with Indomethacin co-treated with bisphenol A] results in decreased expression of HERC2 mRNA (PMID 28628672)
- [INS protein co-treated with Dexamethasone co-treated with 1-Methyl-3-isobutylxanthine co-treated with Indomethacin co-treated with bisphenol F] results in decreased expression of HERC2 mRNA (PMID 28628672)
- [INS protein co-treated with Dexamethasone co-treated with 1-Methyl-3-isobutylxanthine co-treated with Indomethacin co-treated with bisphenol F] results in decreased expression of HERC2P2 mRNA (PMID 28628672)
- [INS protein co-treated with Dexamethasone co-treated with 1-Methyl-3-isobutylxanthine co-treated with Indomethacin co-treated with bisphenol S] results in decreased expression of HERC2P2 mRNA (PMID 28628672)
- [INS protein co-treated with Dexamethasone co-treated with 1-Methyl-3-isobutylxanthine co-treated with Indomethacin co-treated with bisphenol A] results in decreased expression of HERC4 mRNA (PMID 28628672)
- [INS protein co-treated with Dexamethasone co-treated with 1-Methyl-3-isobutylxanthine co-treated with Indomethacin co-treated with bisphenol A] results in increased expression of HEXA mRNA (PMID 28628672)
- [INS protein co-treated with Dexamethasone co-treated with 1-Methyl-3-isobutylxanthine co-treated with Indomethacin co-treated with bisphenol F] affects the expression of HEXA mRNA (PMID 28628672)
- [INS protein co-treated with Dexamethasone co-treated with 1-Methyl-3-isobutylxanthine co-treated with Indomethacin co-treated with bisphenol F] results in increased expression of HEXB mRNA (PMID 28628672)
- [INS protein co-treated with Dexamethasone co-treated with 1-Methyl-3-isobutylxanthine co-treated with Indomethacin co-treated with bisphenol S] results in increased expression of HEXB mRNA (PMID 28628672)
- [INS protein co-treated with Dexamethasone co-treated with 1-Methyl-3-isobutylxanthine co-treated with Indomethacin co-treated with bisphenol A] results in increased expression of HFE mRNA (PMID 28628672)
- [INS protein co-treated with Dexamethasone co-treated with 1-Methyl-3-isobutylxanthine co-treated with Indomethacin co-treated with bisphenol F] results in increased expression of HGH1 mRNA (PMID 28628672)
- [INS protein co-treated with Dexamethasone co-treated with 1-Methyl-3-isobutylxanthine co-treated with Indomethacin co-treated with bisphenol F] results in increased expression of HIC1 mRNA (PMID 28628672)
- [INS protein co-treated with Dexamethasone co-treated with 1-Methyl-3-isobutylxanthine co-treated with Indomethacin co-treated with bisphenol A] results in increased expression of HIF3A mRNA (PMID 28628672)
- [INS protein co-treated with Dexamethasone co-treated with 1-Methyl-3-isobutylxanthine co-treated with Indomethacin co-treated with bisphenol F] results in increased expression of HILPDA mRNA (PMID 28628672)
- [INS protein co-treated with Dexamethasone co-treated with 1-Methyl-3-isobutylxanthine co-treated with Indomethacin co-treated with bisphenol S] results in increased expression of HILPDA mRNA (PMID 28628672)
- [INS protein co-treated with Dexamethasone co-treated with 1-Methyl-3-isobutylxanthine co-treated with Indomethacin co-treated with bisphenol A] results in increased expression of HINFP mRNA (PMID 28628672)
- [INS protein co-treated with Dexamethasone co-treated with 1-Methyl-3-isobutylxanthine co-treated with Indomethacin co-treated with bisphenol S] results in increased expression of HINFP mRNA (PMID 28628672)
- [INS protein co-treated with Dexamethasone co-treated with 1-Methyl-3-isobutylxanthine co-treated with Indomethacin co-treated with bisphenol A] results in decreased expression of HIP1R mRNA (PMID 28628672)
- [INS protein co-treated with Dexamethasone co-treated with 1-Methyl-3-isobutylxanthine co-treated with Indomethacin co-treated with bisphenol F] results in decreased expression of HIP1R mRNA (PMID 28628672)
- [INS protein co-treated with Dexamethasone co-treated with 1-Methyl-3-isobutylxanthine co-treated with Indomethacin co-treated with bisphenol S] results in decreased expression of HIP1R mRNA (PMID 28628672)
- [INS protein co-treated with Dexamethasone co-treated with 1-Methyl-3-isobutylxanthine co-treated with Indomethacin co-treated with bisphenol F] results in increased expression of HIPK1 mRNA (PMID 28628672)
- [INS protein co-treated with Dexamethasone co-treated with 1-Methyl-3-isobutylxanthine co-treated with Indomethacin co-treated with bisphenol A] results in decreased expression of HIPK2 mRNA (PMID 28628672)
- [INS protein co-treated with Dexamethasone co-treated with 1-Methyl-3-isobutylxanthine co-treated with Indomethacin co-treated with bisphenol F] results in decreased expression of HIPK2 mRNA (PMID 28628672)
- [INS protein co-treated with Dexamethasone co-treated with 1-Methyl-3-isobutylxanthine co-treated with Indomethacin co-treated with bisphenol S] results in decreased expression of HIPK2 mRNA (PMID 28628672)
- [INS protein co-treated with Dexamethasone co-treated with 1-Methyl-3-isobutylxanthine co-treated with Indomethacin co-treated with bisphenol A] results in decreased expression of HIRA mRNA (PMID 28628672)
- [INS protein co-treated with Dexamethasone co-treated with 1-Methyl-3-isobutylxanthine co-treated with Indomethacin co-treated with bisphenol S] results in decreased expression of HIRA mRNA (PMID 28628672)
- [INS protein co-treated with Dexamethasone co-treated with 1-Methyl-3-isobutylxanthine co-treated with Indomethacin co-treated with bisphenol A] results in increased expression of HIRIP3 mRNA (PMID 28628672)
- [INS protein co-treated with Dexamethasone co-treated with 1-Methyl-3-isobutylxanthine co-treated with Indomethacin co-treated with bisphenol F] results in decreased expression of HIVEP3 mRNA (PMID 28628672)
- [INS protein co-treated with Dexamethasone co-treated with 1-Methyl-3-isobutylxanthine co-treated with Indomethacin co-treated with bisphenol S] results in decreased expression of HIVEP3 mRNA (PMID 28628672)
- [INS protein co-treated with Dexamethasone co-treated with 1-Methyl-3-isobutylxanthine co-treated with Indomethacin co-treated with bisphenol A] results in decreased expression of HK2 mRNA (PMID 28628672)
- [INS protein co-treated with Dexamethasone co-treated with 1-Methyl-3-isobutylxanthine co-treated with Indomethacin co-treated with bisphenol A] results in increased expression of HLX mRNA (PMID 28628672)
- [INS protein co-treated with Dexamethasone co-treated with 1-Methyl-3-isobutylxanthine co-treated with Indomethacin co-treated with bisphenol F] results in increased expression of HLX mRNA (PMID 28628672)
- [INS protein co-treated with Dexamethasone co-treated with 1-Methyl-3-isobutylxanthine co-treated with Indomethacin co-treated with bisphenol S] results in increased expression of HLX mRNA (PMID 28628672)
- [INS protein co-treated with Dexamethasone co-treated with 1-Methyl-3-isobutylxanthine co-treated with Indomethacin co-treated with bisphenol S] results in decreased expression of HM13 mRNA (PMID 28628672)
- [INS protein co-treated with Dexamethasone co-treated with 1-Methyl-3-isobutylxanthine co-treated with Indomethacin co-treated with bisphenol F] results in decreased expression of HMBOX1 mRNA (PMID 28628672)
- [INS protein co-treated with Dexamethasone co-treated with 1-Methyl-3-isobutylxanthine co-treated with Indomethacin co-treated with bisphenol S] results in decreased expression of HMBS mRNA (PMID 28628672)
- [INS protein co-treated with Dexamethasone co-treated with 1-Methyl-3-isobutylxanthine co-treated with Indomethacin co-treated with bisphenol A] results in decreased expression of HMGA1 mRNA (PMID 28628672)
- [INS protein co-treated with Dexamethasone co-treated with 1-Methyl-3-isobutylxanthine co-treated with Indomethacin co-treated with bisphenol S] results in decreased expression of HMGA1 mRNA (PMID 28628672)
- [INS protein co-treated with Dexamethasone co-treated with 1-Methyl-3-isobutylxanthine co-treated with Indomethacin co-treated with bisphenol A] results in decreased expression of HMGA2 mRNA (PMID 28628672)
- [INS protein co-treated with Dexamethasone co-treated with 1-Methyl-3-isobutylxanthine co-treated with Indomethacin co-treated with bisphenol F] results in decreased expression of HMGA2 mRNA (PMID 28628672)
- [INS protein co-treated with Dexamethasone co-treated with 1-Methyl-3-isobutylxanthine co-treated with Indomethacin co-treated with bisphenol S] results in decreased expression of HMGA2 mRNA (PMID 28628672)
- [INS protein co-treated with Dexamethasone co-treated with 1-Methyl-3-isobutylxanthine co-treated with Indomethacin co-treated with bisphenol S] results in decreased expression of HMGB1P1 mRNA (PMID 28628672)
- [INS protein co-treated with Dexamethasone co-treated with 1-Methyl-3-isobutylxanthine co-treated with Indomethacin co-treated with bisphenol F] results in increased expression of HMGB2 mRNA (PMID 28628672)
- [INS protein co-treated with Dexamethasone co-treated with 1-Methyl-3-isobutylxanthine co-treated with Indomethacin co-treated with bisphenol S] results in increased expression of HMGB2 mRNA (PMID 28628672)
- [INS protein co-treated with Dexamethasone co-treated with 1-Methyl-3-isobutylxanthine co-treated with Indomethacin co-treated with bisphenol S] results in increased expression of HMGCS1 mRNA (PMID 28628672)
- [INS protein co-treated with Dexamethasone co-treated with 1-Methyl-3-isobutylxanthine co-treated with Indomethacin co-treated with bisphenol S] results in increased expression of HMGN2 mRNA (PMID 28628672)
- [INS protein co-treated with Dexamethasone co-treated with 1-Methyl-3-isobutylxanthine co-treated with Indomethacin co-treated with bisphenol A] results in decreased expression of HMOX1 mRNA (PMID 28628672)
- [INS protein co-treated with Dexamethasone co-treated with 1-Methyl-3-isobutylxanthine co-treated with Indomethacin co-treated with bisphenol F] results in decreased expression of HMOX1 mRNA (PMID 28628672)
- [INS protein co-treated with Dexamethasone co-treated with 1-Methyl-3-isobutylxanthine co-treated with Indomethacin co-treated with bisphenol A] results in increased expression of HMOX2 mRNA (PMID 28628672)
- [INS protein co-treated with Dexamethasone co-treated with 1-Methyl-3-isobutylxanthine co-treated with Indomethacin co-treated with bisphenol F] results in increased expression of HMOX2 mRNA (PMID 28628672)
- [INS protein co-treated with Dexamethasone co-treated with 1-Methyl-3-isobutylxanthine co-treated with Indomethacin co-treated with bisphenol A] results in increased expression of HNMT mRNA (PMID 28628672)
- [INS protein co-treated with Dexamethasone co-treated with 1-Methyl-3-isobutylxanthine co-treated with Indomethacin co-treated with bisphenol A] results in decreased expression of HNRNPAB mRNA (PMID 28628672)
- [INS protein co-treated with Dexamethasone co-treated with 1-Methyl-3-isobutylxanthine co-treated with Indomethacin co-treated with bisphenol F] results in decreased expression of HNRNPAB mRNA (PMID 28628672)
- [INS protein co-treated with Dexamethasone co-treated with 1-Methyl-3-isobutylxanthine co-treated with Indomethacin co-treated with bisphenol A] results in increased expression of HNRNPCL1 mRNA (PMID 28628672)
- [INS protein co-treated with Dexamethasone co-treated with 1-Methyl-3-isobutylxanthine co-treated with Indomethacin co-treated with bisphenol F] results in increased expression of HNRNPH1 mRNA (PMID 28628672)
- [INS protein co-treated with Dexamethasone co-treated with 1-Methyl-3-isobutylxanthine co-treated with Indomethacin co-treated with bisphenol A] results in increased expression of HNRNPH3 mRNA (PMID 28628672)
- [INS protein co-treated with Dexamethasone co-treated with 1-Methyl-3-isobutylxanthine co-treated with Indomethacin co-treated with bisphenol F] results in increased expression of HNRNPH3 mRNA (PMID 28628672)
- [INS protein co-treated with Dexamethasone co-treated with 1-Methyl-3-isobutylxanthine co-treated with Indomethacin co-treated with bisphenol F] results in increased expression of HNRNPL mRNA (PMID 28628672)
- [INS protein co-treated with Dexamethasone co-treated with 1-Methyl-3-isobutylxanthine co-treated with Indomethacin co-treated with bisphenol F] results in increased expression of HNRNPR mRNA (PMID 28628672)
- [INS protein co-treated with Dexamethasone co-treated with 1-Methyl-3-isobutylxanthine co-treated with Indomethacin co-treated with bisphenol A] results in increased expression of HNRNPUL2 mRNA (PMID 28628672)
- [INS protein co-treated with Dexamethasone co-treated with 1-Methyl-3-isobutylxanthine co-treated with Indomethacin co-treated with bisphenol A] results in increased expression of HOMEZ mRNA (PMID 28628672)
- [INS protein co-treated with Dexamethasone co-treated with 1-Methyl-3-isobutylxanthine co-treated with Indomethacin co-treated with bisphenol F] results in increased expression of HOMEZ mRNA (PMID 28628672)
- [INS protein co-treated with Dexamethasone co-treated with 1-Methyl-3-isobutylxanthine co-treated with Indomethacin co-treated with bisphenol S] results in increased expression of HOMEZ mRNA (PMID 28628672)
- [INS protein co-treated with Dexamethasone co-treated with 1-Methyl-3-isobutylxanthine co-treated with Indomethacin co-treated with bisphenol F] results in decreased expression of HOOK2 mRNA (PMID 28628672)
- [INS protein co-treated with Dexamethasone co-treated with 1-Methyl-3-isobutylxanthine co-treated with Indomethacin co-treated with bisphenol S] results in decreased expression of HOOK2 mRNA (PMID 28628672)
- [INS protein co-treated with Dexamethasone co-treated with 1-Methyl-3-isobutylxanthine co-treated with Indomethacin co-treated with bisphenol F] results in decreased expression of HOXA7 mRNA (PMID 28628672)
- [INS protein co-treated with Dexamethasone co-treated with 1-Methyl-3-isobutylxanthine co-treated with Indomethacin co-treated with bisphenol S] results in decreased expression of HOXB5 mRNA (PMID 28628672)
- [INS protein co-treated with Dexamethasone co-treated with 1-Methyl-3-isobutylxanthine co-treated with Indomethacin co-treated with bisphenol S] results in decreased expression of HOXC5 mRNA (PMID 28628672)
- [INS protein co-treated with Dexamethasone co-treated with 1-Methyl-3-isobutylxanthine co-treated with Indomethacin co-treated with bisphenol F] results in increased expression of HOXC9 mRNA (PMID 28628672)
- [INS protein co-treated with Dexamethasone co-treated with 1-Methyl-3-isobutylxanthine co-treated with Indomethacin co-treated with bisphenol A] results in decreased expression of HP mRNA (PMID 28628672)
- [INS protein co-treated with Dexamethasone co-treated with 1-Methyl-3-isobutylxanthine co-treated with Indomethacin co-treated with bisphenol F] results in decreased expression of HP mRNA (PMID 28628672)
- [INS protein co-treated with Dexamethasone co-treated with 1-Methyl-3-isobutylxanthine co-treated with Indomethacin co-treated with bisphenol S] results in decreased expression of HP mRNA (PMID 28628672)
- [INS protein co-treated with Dexamethasone co-treated with 1-Methyl-3-isobutylxanthine co-treated with Indomethacin] results in increased expression of HP mRNA (PMID 28628672)
- [INS protein co-treated with Dexamethasone co-treated with 1-Methyl-3-isobutylxanthine co-treated with Indomethacin co-treated with bisphenol F] results in decreased expression of HPDL mRNA (PMID 28628672)
- [INS protein co-treated with Dexamethasone co-treated with 1-Methyl-3-isobutylxanthine co-treated with Indomethacin co-treated with bisphenol S] results in decreased expression of HPDL mRNA (PMID 28628672)
- [INS protein co-treated with Dexamethasone co-treated with 1-Methyl-3-isobutylxanthine co-treated with Indomethacin co-treated with bisphenol A] results in decreased expression of HPS1 mRNA (PMID 28628672)
- [INS protein co-treated with Dexamethasone co-treated with 1-Methyl-3-isobutylxanthine co-treated with Indomethacin co-treated with bisphenol A] results in increased expression of HPSE mRNA (PMID 28628672)
- 1-Methyl-3-isobutylxanthine inhibits the reaction [HRH1 protein promotes the reaction [Histamine results in decreased abundance of Cyclic AMP]] (PMID 2419744)
- [Dexamethasone co-treated with 1-Methyl-3-isobutylxanthine] results in decreased expression of HSD11B1 mRNA (PMID 19186324)
- [INS protein co-treated with Dexamethasone co-treated with 1-Methyl-3-isobutylxanthine co-treated with Indomethacin co-treated with bisphenol S] results in increased expression of HSD11B1 mRNA (PMID 28628672)
- [INS protein co-treated with Dexamethasone co-treated with 1-Methyl-3-isobutylxanthine co-treated with Indomethacin] results in increased expression of HSD11B1 mRNA (PMID 28628672)
- Rosiglitazone inhibits the reaction [[Dexamethasone co-treated with 1-Methyl-3-isobutylxanthine] results in decreased expression of HSD11B1 mRNA] (PMID 19186324)
- [INS protein co-treated with Dexamethasone co-treated with 1-Methyl-3-isobutylxanthine co-treated with Indomethacin co-treated with bisphenol A] results in increased expression of HSD17B6 mRNA (PMID 28628672)
- [INS protein co-treated with Dexamethasone co-treated with 1-Methyl-3-isobutylxanthine co-treated with Indomethacin co-treated with bisphenol A] results in decreased expression of HSP90AA1 mRNA (PMID 28628672)
- [INS protein co-treated with Dexamethasone co-treated with 1-Methyl-3-isobutylxanthine co-treated with Indomethacin co-treated with bisphenol S] results in decreased expression of HSP90AA1 mRNA (PMID 28628672)
- [INS protein co-treated with Dexamethasone co-treated with 1-Methyl-3-isobutylxanthine co-treated with Indomethacin co-treated with bisphenol A] results in decreased expression of HSP90AB1 mRNA (PMID 28628672)
- [INS protein co-treated with Dexamethasone co-treated with 1-Methyl-3-isobutylxanthine co-treated with Indomethacin co-treated with bisphenol F] results in decreased expression of HSP90AB1 mRNA (PMID 28628672)
- [INS protein co-treated with Dexamethasone co-treated with 1-Methyl-3-isobutylxanthine co-treated with Indomethacin co-treated with bisphenol S] results in decreased expression of HSP90AB1 mRNA (PMID 28628672)
- [INS protein co-treated with Dexamethasone co-treated with 1-Methyl-3-isobutylxanthine co-treated with Indomethacin co-treated with bisphenol F] results in decreased expression of HSPA12A mRNA (PMID 28628672)
- [INS protein co-treated with Dexamethasone co-treated with 1-Methyl-3-isobutylxanthine co-treated with Indomethacin co-treated with bisphenol S] results in decreased expression of HSPA12A mRNA (PMID 28628672)
- [INS protein co-treated with Dexamethasone co-treated with 1-Methyl-3-isobutylxanthine co-treated with Indomethacin co-treated with bisphenol A] results in increased expression of HSPA1A mRNA (PMID 28628672)
- [INS protein co-treated with Dexamethasone co-treated with 1-Methyl-3-isobutylxanthine co-treated with Indomethacin co-treated with bisphenol F] results in increased expression of HSPA1A mRNA (PMID 28628672)
- [INS protein co-treated with Dexamethasone co-treated with 1-Methyl-3-isobutylxanthine co-treated with Indomethacin co-treated with bisphenol S] results in increased expression of HSPA1L mRNA (PMID 28628672)
- [INS protein co-treated with Dexamethasone co-treated with 1-Methyl-3-isobutylxanthine co-treated with Indomethacin] results in increased expression of HSPA2 mRNA (PMID 28628672)
- [INS protein co-treated with Dexamethasone co-treated with 1-Methyl-3-isobutylxanthine co-treated with Indomethacin co-treated with bisphenol A] results in decreased expression of HSPA9 mRNA (PMID 28628672)
- [INS protein co-treated with Dexamethasone co-treated with 1-Methyl-3-isobutylxanthine co-treated with Indomethacin co-treated with bisphenol S] results in increased expression of HSPB6 mRNA (PMID 28628672)
- [INS protein co-treated with Dexamethasone co-treated with 1-Methyl-3-isobutylxanthine co-treated with Indomethacin] results in decreased expression of HSPB7 mRNA (PMID 28628672)
- [INS protein co-treated with Dexamethasone co-treated with 1-Methyl-3-isobutylxanthine co-treated with Indomethacin co-treated with bisphenol F] results in increased expression of HSPBP1 mRNA (PMID 28628672)
- [IFNG protein co-treated with bisphenol AF] inhibits the reaction [[INS protein co-treated with 1-Methyl-3-isobutylxanthine co-treated with Dexamethasone co-treated with Rosiglitazone] results in increased expression of HSPD1 protein] (PMID 31596606)
- [INS protein co-treated with 1-Methyl-3-isobutylxanthine co-treated with Dexamethasone co-treated with Rosiglitazone] results in increased expression of HSPD1 protein (PMID 31596606)
- [INS protein co-treated with Dexamethasone co-treated with 1-Methyl-3-isobutylxanthine co-treated with Indomethacin co-treated with bisphenol F] results in decreased expression of HSPD1 mRNA (PMID 28628672)
- [INS protein co-treated with Dexamethasone co-treated with 1-Methyl-3-isobutylxanthine co-treated with Indomethacin co-treated with bisphenol S] results in decreased expression of HSPD1P5 mRNA (PMID 28628672)
- [INS protein co-treated with Dexamethasone co-treated with 1-Methyl-3-isobutylxanthine co-treated with Indomethacin co-treated with bisphenol A] results in decreased expression of HSPD1P6 mRNA (PMID 28628672)
- [INS protein co-treated with Dexamethasone co-treated with 1-Methyl-3-isobutylxanthine co-treated with Indomethacin co-treated with bisphenol F] results in decreased expression of HSPD1P6 mRNA (PMID 28628672)
- [INS protein co-treated with Dexamethasone co-treated with 1-Methyl-3-isobutylxanthine co-treated with Indomethacin co-treated with bisphenol S] results in decreased expression of HSPD1P6 mRNA (PMID 28628672)
- [INS protein co-treated with Dexamethasone co-treated with 1-Methyl-3-isobutylxanthine co-treated with Indomethacin co-treated with bisphenol F] results in increased expression of HSPE1 mRNA (PMID 28628672)
- [INS protein co-treated with Dexamethasone co-treated with 1-Methyl-3-isobutylxanthine co-treated with Indomethacin co-treated with bisphenol A] results in increased expression of HTATSF1 mRNA (PMID 28628672)
- [INS protein co-treated with Dexamethasone co-treated with 1-Methyl-3-isobutylxanthine co-treated with Indomethacin] results in decreased expression of HTR2B mRNA (PMID 28628672)
